ARHGEF6 (Rac/Cdc42 guanine nucleotide exchange factor (GEF) 6)
Signalling relations curated in SPIKE. Organism: Homo sapiens.

Member of: ARHGEFs (family)
Downstream: ARHGEF6 activates (+) PAK1 by physical interaction [Manser 1998, PMID 9659915]
Interacts with: ADAM15 [PMID 16374509]; SH2D1A (Y2H) [PMID 16983070]; PAK1 [PMID 11157752]; PAK2 [PMID 16374509]